Automatic matches of the figure's words to Homo sapiens gene names (unchecked): MAPK10, MAPK8, MAPK11, TAS2R38, MAPK9, MAPK12, MAPK3, MAPK14, MAPK13, MAPK1

Caption: Proposed model for differential regulation of the HOG pathway in C. neoformans. In the serotype D strain JEC21, in response to osmotic shock, Hog1 MAPK is rapidly phosphorylated by Pbs2 MAPKK and then translocates to the nucleus to adapt to osmotic changes in a manner equivalent to that observed in budding yeast. In contrast, the HOG pathway is specially adapted to control differentiation and virulence factors as well as osmotic stress in serotype A strains including H99. In this model, Hog1 is constitutively phosphorylated by Pbs2 under normal conditions either by weak upstream activation or lack of pathway repression. After osmotic shock, phosphorylation-primed Hog1 is more rapidly activated than the unphosphorylated form, activates phosphotyrosine (Ptp) or phosphoserine/threonine (Ptc) phosphatase(s) through its catalytic activity, resulting in rapid Hog1 dephosphorylation. Under normal conditions, the constitutively phosphorylated form of Hog1 represses the pheromone-MAPK and cAMP-signaling pathways, indicating that the functions of the HOG pathway are uniquely specialized to control virulence factor production in serotype A and clinical serotype D strains.
Paper: Specialization of the HOG Pathway and Its Impact on Differentiation and Virulence of Cryptococcus neoformans. Yong-Sun Bahn, et al. Mol Biol Cell. 2005 May;16(5):2285-2300. PMC1087235, F11
Pathway figure: Proposed model for differential regulation of the HOG pathway in C
